Organism: Homo sapiens

Regulation collected from pathway and interaction resources:
- Signalling regulators without a cited paper, each acts on [this gene product]: PRKD2 [PhosphoPoint]
- STAT6 (Signal transducer and activator of transcription 6) regulates transcription of [this gene product] [PAZAR; PMID 21828071]
- TP73 (Tumor protein p73) regulates transcription of [this gene product] [HTRIdb; PMID 21245298]
- Binding partners, no direction known: APC [SPIKE; PMID 20936779]

Intercellular roles and location: intracellular, transmembrane

Target: ATOSA
Identifier: Q32MH5
Protein name: Atos homolog protein A